ZNF876P (Homo sapiens): relations recorded in Comparative Toxicogenomics Database

ZNF876P is affected by Arsenic [PMID 25304211]; BKM120 [PMID 36139627]; acrylamide [PMID 32763439]; all-trans-retinoic acid [PMID 23724009]; benzo[a]pyrene [PMID 27901495]; chloropicrin [PMID 26352163]; potassium chromate [PMID 22714537]; sotorasib [PMID 36139627]; trametinib [PMID 36139627].